A lipid-related gene of Danio rerio (LIPID MAPS Proteome Database).

Similarity: Belongs to the 3-beta-HSD family.
GO function: 3-beta-hydroxy-delta5-steroid dehydrogenase activity (IEA); isomerase activity (IEA)
GO process: steroid biosynthetic process (IEA)
Domains: 3-beta hydroxysteroid dehydrogenase/isomerase; NAD(P)-binding domain

This is hsd3b7, hydroxy-delta-5-steroid dehydrogenase, 3 beta- and steroid delta-isomerase (Danio rerio).